Reaction: NADP+ + (-)-Menthol <-> H+ + NADPH + (-)-Menthone (SABIO-RK)
Pathways: Biosynthesis of secondary metabolites; Monoterpenoid biosynthesis
KEGG Reaction: R02177
MetaNetX Reaction: MNXR107350
Rhea Reaction: 13919
MetaCyc Reaction: #NAME?

Arabidopsis thaliana: With NAD(+) or NADP(+) as acceptor (EC 1.1.1), SAG13 (Q9ZW18). Source: Substrate flexibility and reaction specificity of tropinone reductase-like short-chain dehydrogenases (PMID 24583623).
  - NADPH + H+ + (-)-Menthone => (-)-Menthol + NADP+; recombinant; pH 5, 30 °C; Km((-)-Menthone) 0.0001181 ± 8.1e-06 M, concentration((-)-Menthone) 1e-05 to 0.005 M, concentration(NADPH) 0.0002 M, kcat 0.83 ± 0.01 s^-1, kcat/Km((-)-Menthone) 7030 M^-1 s^-1
  - NADP+ + (-)-Menthol => (-)-Menthone + NADPH + H+; recombinant; pH 8, 30 °C; concentration(NADP+) 0.0002 M, kcat/Km((-)-Menthol) 800 M^-1 s^-1, Km((-)-Menthol) 5.01e-05 ± 2.6e-06 M, kcat 0.04 ± 0.0006 s^-1, concentration((-)-Menthol) 1e-05 to 0.005 M
Cochlearia officinalis: With NAD(+) or NADP(+) as acceptor (EC 1.1.1), TR (A7DY56). Source: Substrate flexibility and reaction specificity of tropinone reductase-like short-chain dehydrogenases (PMID 24583623).
  - NADPH + (-)-Menthone + H+ => NADP+ + (-)-Menthol; recombinant; pH 5, 30 °C; concentration(NADPH) 0.0002 M, kcat/Km((-)-Menthone) 1100 M^-1 s^-1, Km((-)-Menthone) 0.0002822 ± 3.08e-05 M, concentration((-)-Menthone) 1e-05 to 0.005 M, kcat 0.31 ± 0.009 s^-1